Caption: a. EC influences on VTA synaptic signaling. Endocannabinoids produced by dopaminergic VTA neurons act on CB1Rs on nearby glutamatergic and GABAergic terminals before being degraded by ABHD6 or MAGL. CB1Rs mediate robust inhibition of GABA inputs arising from the pallidus, RMTg nucleus and local interneurons onto VTA DA cells and most evidence points to a role for 2-AG but not AEA in these processes, . CB1Rs are also localized on glutamatergic terminals synapsing on VTA DA neurons, with relatively greater expression on VGLUT1-positive terminals of cortical origin compared with VGLUT2-expressing terminals of subcortical origin. Extensive evidence demonstrates EC-mediated suppression of glutamate signaling in VTA. Thus, ECs play a prominent role in fine-tuning the activity of the mesolimbic DA projection through modulation of both excitatory and inhibitory signaling in the VTA. b. EC influences on NAc synaptic signaling. The majority of NAc neurons (>90%) are GABAergic medium spiny neurons (MSNs) that comprise the direct and indirect projection pathways. Direct pathway MSNs (dMSNs) project to midbrain regions including the VTA and activation of this pathway increases behavior toward a stimulus (approach or appetitive behavior). Indirect pathway MSNs (iMSNs) project to the ventral pallidum (VP) and activation of this pathway increases the stimulus avoidance. dMSNs express excitatory D1 DA receptors and iMSNs express inhibitory D2 DA receptors, and thus reward-related phasic DA release activates the direct pathway and inhibits the indirect pathway, thereby increasing approach behavior and reducing avoidance behavior. NAc MSN activity is also heavily modulated by glutamatergic inputs from the PFC, BLA and ventral hippocampus that express CB1Rs, CB1-mediated suppression of excitatory signaling (EC-LTD) is preferentially active at iMSN synapses possibly resulting from D2 receptor-mediated EC production from iMSN cell bodies. Thus, increased NAc EC formation preferentially reduces excitatory input to iMSNs vs. dMSNs, resulting in decreased avoidance behavior. Through these mechanisms, increased EC signaling in the NAc increases approach behavior while reducing avoidance-related processing thereby enhancing appetitive responding toward a stimulus. CB1Rs are also expressed on terminals of fast-spiking interneurons (FSIs) in the NAc, the majority of which are electrically and chemically coupled and provide direct innervation to adjacent MSNs. FSIs exert important influence on the synchronization of neural ensemble activity and thus EC signaling may also exert critical influence on NAc output through feed-forward modulation of MSN network activity.
Paper: Endocannabinoid signaling in reward and addiction. Loren H. Parsons, et al. Nat Rev Neurosci. ;16(10):579-594. PMC4652927, F3
Pathway figure: Endocannabinoid signaling in reward and addiction
